Pathway figure: Mechanistic insights and the clinical prospects of targeted therapies for glioblastoma: a comprehensive review
Paper: Mechanistic insights and the clinical prospects of targeted therapies for glioblastoma: a comprehensive review. Yating Shen, et al. Exp Hematol Oncol. 2024;13:40. PMC11015656, F1
Text mining of the figure suggests these Homo sapiens genes: EGFR, EGF, SRC, HGF, PTEN, RHO, HIF1A, IDH1, DEPTOR, MGMT

Caption: Schematic representation of key regulatory pathways in implicated in gliomagenesis, and corresponding inhibitors that have been investigated in GBM. (A) PDGFR, VEGFR, EGFR as oncogenic receptors implicated in the angiogenesis axis. (i) Overexpression of PDGF and PDGFR in GBM cells collectively lead to increased tumour cell survival, growth, and migratory capability. (ii) Abnormal activation of the VEGFR pathway is responsible for the development of the characteristic leaky neovasculature found in GBM through promoting endothelial cell survival, differentiation, and migration, as well as encouraging microvascular formation. (iii) EGFR is commonly overexpressed in GBM and is implicated in improving tumour cell survival, growth, and proliferation through multiple pathways. (B) STAT3 can be activated by multiple receptors including IL-6 receptor, EGF, PDGF and HGF via the JAK/STAT signalling pathway. STAT3 activation is modulated by both upstream and downstream regulators. However, STAT3 is often upregulated in GBM cells, thus resulting in overexpression of STAT3 target genes, leading to gliomagenesis. (C) Overexpression of RTK and deficiency of the negative regulator PTEN in GBM cells collectively lead to the hyperactivation of AKT, which in turn mediates the activation of downstream kinases that regulate cell proliferation and protein synthesis. (D) Healthy cells depend on PARP to repair single-strand breaks. Inhibition of PARP-dependent DNA repair results in accumulation of double strand-breaks, which induce the activation of homologous recombination as the compensatory pathway to repair DNA damage. Oncometabolite D-2-HG blocks the activation of this compensatory pathway through induction of BRCAness, hence offering PARP as a synthetic lethality target in IDH-mutant GBM cells. Inhibition of all these targets (in red boxes) therefore serves as potential therapeutic approaches in treating GBM.
